# Trehalose dimycolate
KEGG compound C22877
Also called: TDM

Properties:
Formula: C32H54O15R2(R1)2

Reactions:
2 Trehalose monomycolate <=> alpha,alpha-Trehalose + Trehalose dimycolate (R13277, EC 2.3.1.122)
Trehalose dimycolate + H2O <=> Mycolic acid + Trehalose monomycolate (R13279)

Pathways:
Mycolic acid biosynthesis (map00074)
Metabolic pathways (map01100)
Biosynthesis of secondary metabolites (map01110)

Modules:
Mycolic acid biosynthesis, meromycolic acid + alpha-carboxyacyl-CoA + trehalose => TMM => TDM/mAGP/GMM (M00887)

Comment:
Generic compound in reaction hierarchy
R = alpha-branch chain
R1 = meromycolic chain
Mycobacterial TDM

Cross-references:
PubChem: 497620229
